Cisplatin (part 10 of 34)
Homo sapiens, Comparative Toxicogenomics Database, MeSH D002945

- [Cisplatin co-treated with jinfukang] results in increased expression of DGCR6L mRNA (PMID 27392435)
- [Cisplatin co-treated with jinfukang] results in increased expression of DGKA mRNA (PMID 27392435)
- [Cisplatin co-treated with jinfukang] results in decreased expression of DGKE mRNA (PMID 27392435)
- [Cisplatin co-treated with jinfukang] results in increased expression of DGKG mRNA (PMID 27392435)
- [Cisplatin co-treated with jinfukang] results in increased expression of DGLUCY mRNA (PMID 27392435)
- Cisplatin promotes the reaction [jinfukang results in increased expression of DHCR24 mRNA] (PMID 27392435)
- jinfukang promotes the reaction [Cisplatin results in increased expression of DHCR24 mRNA] (PMID 27392435)
- [Cisplatin co-treated with jinfukang] results in increased expression of DHCR7 mRNA (PMID 27392435)
- [Cisplatin co-treated with Paclitaxel] results in increased expression of DHCR7 mRNA (PMID 20705681)
- Cisplatin promotes the reaction [Piroxicam results in decreased expression of DHFR mRNA] (PMID 21858171)
- [Cisplatin co-treated with jinfukang] results in increased expression of DHFR2 mRNA (PMID 27392435)
- [Cisplatin co-treated with jinfukang] results in increased expression of DHRS1 mRNA (PMID 27392435)
- [Cisplatin co-treated with jinfukang] results in increased expression of DHRS13 mRNA (PMID 27392435)
- Cisplatin promotes the reaction [jinfukang results in decreased expression of DHRS2 mRNA] (PMID 27392435)
- jinfukang promotes the reaction [Cisplatin results in decreased expression of DHRS2 mRNA] (PMID 27392435)
- DIABLO protein results in increased susceptibility to Cisplatin (PMID 18031615, 21204765)
- [Cisplatin co-treated with jinfukang] results in decreased expression of DIAPH2 mRNA (PMID 27392435)
- [Cisplatin co-treated with jinfukang] results in decreased expression of DIAPH3 mRNA (PMID 27392435)
- [Cisplatin results in increased expression of DICER1 protein] which results in increased metabolism of MIR630 (PMID 21274007)
- [Cisplatin results in increased phosphorylation of TP63 protein alternative form] promotes the reaction [TP63 protein modified form binds to DICER1 promoter] (PMID 21274007)
- [Cisplatin results in increased phosphorylation of TP63 protein alternative form] promotes the reaction [TP63 protein modified form results in increased expression of DICER1 mRNA] (PMID 21274007)
- DICER1 mutant form inhibits the reaction [Cisplatin results in increased cleavage of PARP1 protein] (PMID 25940438)
- DICER1 protein results in increased susceptibility to Cisplatin (PMID 21274007)
- [Cisplatin co-treated with jinfukang] results in decreased expression of DIO2 mRNA (PMID 27392435)
- [Cisplatin co-treated with jinfukang] results in decreased expression of DIP2C mRNA (PMID 27392435)
- [Cisplatin co-treated with jinfukang] results in increased expression of DIPK1B mRNA (PMID 27392435)
- DKK1 protein affects the susceptibility to Cisplatin (PMID 16217747)
- [Cisplatin co-treated with jinfukang] results in increased expression of DKKL1 mRNA (PMID 27392435)
- Cisplatin promotes the reaction [jinfukang results in decreased expression of DLC1 mRNA] (PMID 27392435)
- jinfukang promotes the reaction [Cisplatin results in decreased expression of DLC1 mRNA] (PMID 27392435)
- [Cisplatin co-treated with jinfukang] results in increased expression of DLGAP1-AS1 mRNA (PMID 27392435)
- Cisplatin inhibits the reaction [Piroxicam results in increased expression of DLGAP5 mRNA] (PMID 21858171)
- [Cisplatin co-treated with jinfukang] results in decreased expression of DLX1 mRNA (PMID 27392435)
- [Cisplatin co-treated with jinfukang] results in decreased expression of DLX4 mRNA (PMID 27392435)
- DMBT1 protein affects the susceptibility to Cisplatin (PMID 16217747)
- [Cisplatin co-treated with jinfukang] results in increased expression of DMRTA1 mRNA (PMID 27392435)
- [Cisplatin co-treated with jinfukang] results in decreased expression of DNAAF11 mRNA (PMID 27392435)
- [Cisplatin co-treated with jinfukang] results in increased expression of DNAAF19 mRNA (PMID 27392435)
- [Cisplatin co-treated with jinfukang] results in increased expression of DNAAF3 mRNA (PMID 27392435)
- [Cisplatin co-treated with jinfukang] results in decreased expression of DNAH1 mRNA (PMID 27392435)
- [Cisplatin co-treated with jinfukang] results in decreased expression of DNAH17 mRNA (PMID 27392435)
- [Cisplatin co-treated with jinfukang] results in decreased expression of DNAH7 mRNA (PMID 27392435)
- [Cisplatin co-treated with jinfukang] results in increased expression of DNAI3 mRNA (PMID 27392435)
- Cisplatin affects the reaction [Piroxicam results in decreased expression of DNAJA1 mRNA] (PMID 21858171)
- [Cisplatin co-treated with jinfukang] results in increased expression of DNAJA1 mRNA (PMID 27392435)
- [Piroxicam co-treated with Cisplatin] results in increased expression of DNAJB12 mRNA (PMID 21858171)
- [Cisplatin co-treated with jinfukang] results in decreased expression of DNAJB2 mRNA (PMID 27392435)
- [Cisplatin co-treated with jinfukang] results in decreased expression of DNAJC25-GNG10 mRNA (PMID 27392435)
- Cisplatin inhibits the reaction [Piroxicam results in increased expression of DNAJC9 mRNA] (PMID 21858171)
- [Cisplatin co-treated with jinfukang] results in increased expression of DNASE1L1 mRNA (PMID 27392435)
- [Cisplatin co-treated with jinfukang] results in increased expression of DNASE2 mRNA (PMID 27392435)
- [Cisplatin co-treated with jinfukang] results in decreased expression of DNER mRNA (PMID 27392435)
- DNM1L protein results in increased susceptibility to Cisplatin (PMID 21160028)
- DNMT1 protein results in decreased susceptibility to Cisplatin (PMID 18314485, 21458988)
- [Cisplatin co-treated with jinfukang] results in increased expression of DNMT3B mRNA (PMID 27392435)
- DNMT3B protein results in decreased susceptibility to Cisplatin (PMID 18314485)
- [Cisplatin co-treated with jinfukang] results in increased expression of DNPH1 mRNA (PMID 27392435)
- [Cisplatin co-treated with jinfukang] results in decreased expression of DOCK1 mRNA (PMID 27392435)
- [Cisplatin co-treated with jinfukang] results in decreased expression of DOCK2 mRNA (PMID 27392435)
- [Cisplatin co-treated with jinfukang] results in decreased expression of DOCK3 mRNA (PMID 27392435)
- [Cisplatin co-treated with jinfukang] results in decreased expression of DOCK4 mRNA (PMID 27392435)
- [Cisplatin co-treated with jinfukang] results in increased expression of DOCK8 mRNA (PMID 27392435)
- [Cisplatin co-treated with jinfukang] results in increased expression of DOCK8-AS1 mRNA (PMID 27392435)
- DOK1 results in increased susceptibility to Cisplatin (PMID 21856257)
- [Cisplatin co-treated with jinfukang] results in decreased expression of DOK3 mRNA (PMID 27392435)
- [Cisplatin co-treated with jinfukang] results in increased expression of DOK4 mRNA (PMID 27392435)
- [Cisplatin co-treated with jinfukang] results in increased expression of DOK7 mRNA (PMID 27392435)
- [Cisplatin co-treated with jinfukang] results in increased expression of DOLK mRNA (PMID 27392435)
- Cisplatin promotes the reaction [Piroxicam results in increased expression of DONSON mRNA] (PMID 21858171)
- [Cisplatin co-treated with jinfukang] results in decreased expression of DOT1L mRNA (PMID 27392435)
- [Cisplatin co-treated with jinfukang] results in decreased expression of DPF3 mRNA (PMID 27392435)
- [Cisplatin co-treated with jinfukang] results in increased expression of DPH6 mRNA (PMID 27392435)
- [Piroxicam co-treated with Cisplatin] results in decreased expression of DPM1 mRNA (PMID 21858171)
- Cisplatin inhibits the reaction [Piroxicam results in decreased expression of DPP3 mRNA] (PMID 21858171)
- [Cisplatin co-treated with jinfukang] results in increased expression of DPP7 mRNA (PMID 27392435)
- [Cisplatin co-treated with Fluorouracil] results in decreased expression of DPYD mRNA (PMID 15737843)
- [Cisplatin co-treated with jinfukang] results in decreased expression of DPYD mRNA (PMID 27392435)
- Cisplatin inhibits the reaction [Fluorouracil results in increased expression of DPYD mRNA] (PMID 16568373)
- DPYD protein affects the susceptibility to Cisplatin (PMID 18728667)
- PCNA mRNA affects the reaction [DPYD mRNA affects the susceptibility to Cisplatin] (PMID 16685392)
- [Piroxicam co-treated with Cisplatin] results in increased expression of DPYD mRNA (PMID 21858171)
- [TYMP protein co-treated with DPYD protein] affects the susceptibility to Cisplatin (PMID 18728667)
- [Cisplatin co-treated with jinfukang] results in increased expression of DPYSL4 mRNA (PMID 27392435)
- [Cisplatin co-treated with jinfukang] results in increased expression of DPYSL5 mRNA (PMID 27392435)
- [Cisplatin co-treated with jinfukang] results in increased expression of DQX1 mRNA (PMID 27392435)
- [Cisplatin results in decreased susceptibility to Cisplatin] which results in increased expression of DRAM1 mRNA (PMID 30871063)
- [Cisplatin results in decreased susceptibility to Cisplatin] which results in increased expression of DRAM2 mRNA (PMID 30871063)
- DRAP1 protein affects the susceptibility to Cisplatin (PMID 16217747)
- [Cisplatin co-treated with jinfukang] results in increased expression of DRAXIN mRNA (PMID 27392435)
- [Cisplatin co-treated with jinfukang] results in increased expression of DRC10 mRNA (PMID 27392435)
- [Cisplatin co-treated with jinfukang] results in decreased expression of DRC2 mRNA (PMID 27392435)
- DRC4 results in increased susceptibility to Cisplatin (PMID 21755009)
- [Cisplatin co-treated with jinfukang] results in decreased expression of DRD4 mRNA (PMID 27392435)
- [Cisplatin co-treated with jinfukang] results in decreased expression of DRG1 mRNA (PMID 27392435)
- [Cisplatin co-treated with jinfukang] results in decreased expression of DSC2 mRNA (PMID 27392435)
- [Cisplatin results in decreased susceptibility to Cisplatin] which affects the expression of DSC2 mRNA (PMID 30871063)
- [Cisplatin co-treated with jinfukang] results in increased expression of DSC3 mRNA (PMID 27392435)
- [Cisplatin co-treated with jinfukang] results in increased expression of DSN1 mRNA (PMID 27392435)
- DSPP protein results in decreased susceptibility to Cisplatin (PMID 21103065)
- [Cisplatin co-treated with Paclitaxel] affects the expression of DST mRNA (PMID 20705681)
- DST protein affects the susceptibility to Cisplatin (PMID 16217747)
- [Cisplatin co-treated with jinfukang] results in increased expression of DSTNP2 mRNA (PMID 27392435)
- [Cisplatin co-treated with jinfukang] results in increased expression of DTX4 mRNA (PMID 27392435)
- Cisplatin promotes the reaction [Piroxicam results in decreased expression of DTYMK mRNA] (PMID 21858171)
- [Cisplatin co-treated with jinfukang] results in increased expression of DUBR mRNA (PMID 27392435)
- Cisplatin promotes the reaction [jinfukang results in decreased expression of DUSP1 mRNA] (PMID 27392435)
- Cisplatin promotes the reaction [Piroxicam results in decreased expression of DUSP1 mRNA] (PMID 21858171)
- jinfukang promotes the reaction [Cisplatin results in decreased expression of DUSP1 mRNA] (PMID 27392435)
- [Cisplatin co-treated with jinfukang] results in increased expression of DUSP14 mRNA (PMID 27392435)
- [Cisplatin co-treated with jinfukang] results in increased expression of DUSP15 mRNA (PMID 27392435)
- [Cisplatin co-treated with jinfukang] results in increased expression of DUSP19 mRNA (PMID 27392435)
- [Cisplatin co-treated with jinfukang] results in increased expression of DUSP22 mRNA (PMID 27392435)
- [Cisplatin co-treated with Panobinostat] affects the expression of DUSP23 mRNA (PMID 21791302)
- [Cisplatin co-treated with jinfukang] results in decreased expression of DUSP6 mRNA (PMID 27392435)
- DUSP6 inhibits the reaction [Cisplatin results in increased expression of ERCC1 mRNA] (PMID 21996734)
- DUSP6 inhibits the reaction [Cisplatin results in increased expression of ERCC4 mRNA] (PMID 21996734)
- DUSP6 protein results in decreased susceptibility to Cisplatin (PMID 21499306)
- DUSP6 results in increased susceptibility to Cisplatin (PMID 21996734)
- [Cisplatin co-treated with jinfukang] results in decreased expression of DUSP8 mRNA (PMID 27392435)
- Cisplatin inhibits the reaction [Piroxicam results in decreased expression of DUT mRNA] (PMID 21858171)
- [Piroxicam co-treated with Cisplatin] results in decreased expression of DYNC1H1 mRNA (PMID 21858171)
- [Cisplatin co-treated with jinfukang] results in increased expression of DYNC2I2 mRNA (PMID 27392435)
- [Cisplatin co-treated with jinfukang] results in increased expression of DYNLT4 mRNA (PMID 27392435)
- [Cisplatin co-treated with jinfukang] results in decreased expression of DYRK2 mRNA (PMID 27392435)
- [Cisplatin co-treated with jinfukang] results in decreased expression of DYRK4 mRNA (PMID 27392435)
- [Cisplatin co-treated with jinfukang] results in decreased expression of E2F5 mRNA (PMID 27392435)
- [Cisplatin co-treated with jinfukang] results in decreased expression of EBF1 mRNA (PMID 27392435)
- [Cisplatin co-treated with jinfukang] results in decreased expression of EBF4 mRNA (PMID 27392435)
- [Cisplatin co-treated with jinfukang] results in increased expression of EBI3 mRNA (PMID 27392435)
- [Cisplatin co-treated with jinfukang] results in increased expression of ECHDC2 mRNA (PMID 27392435)
- [Cisplatin co-treated with Paclitaxel] affects the expression of ECM1 mRNA (PMID 20705681)
- [Cisplatin co-treated with jinfukang] results in decreased expression of ECT2 mRNA (PMID 27392435)
- Cisplatin promotes the reaction [Piroxicam results in decreased expression of ECT2 mRNA] (PMID 21858171)
- cyclo(Trp-Asp-Pro-Val-Leu) inhibits the reaction [EDN1 results in decreased susceptibility to Cisplatin] (PMID 21656314)
- EDN1 results in decreased susceptibility to Cisplatin (PMID 21656314)
- Folic Acid affects the reaction [Cisplatin affects the expression of EDN2 mRNA] (PMID 16898872)
- EDNRA protein affects the susceptibility to Cisplatin (PMID 17032313)
- Cisplatin results in increased expression of and results in increased secretion of EEF1G protein (PMID 24980261)
- EEF2 protein modified form results in decreased susceptibility to Cisplatin (PMID 21554491)
- [Cisplatin co-treated with jinfukang] results in increased expression of EEF2K mRNA (PMID 27392435)
- [Cisplatin co-treated with jinfukang] results in increased expression of EEIG1 mRNA (PMID 27392435)
- [Cisplatin co-treated with jinfukang] results in increased expression of EFCAB10 mRNA (PMID 27392435)
- [Cisplatin co-treated with jinfukang] results in increased expression of EFCAB11 mRNA (PMID 27392435)
- [Cisplatin co-treated with jinfukang] results in decreased expression of EFCAB6 mRNA (PMID 27392435)
- [Cisplatin co-treated with Paclitaxel] results in decreased expression of EFEMP1 mRNA (PMID 20705681)
- [Cisplatin co-treated with jinfukang] results in decreased expression of EFNA2 mRNA (PMID 27392435)
- [Cisplatin co-treated with jinfukang] results in increased expression of EFNA3 mRNA (PMID 27392435)
- [Cisplatin co-treated with jinfukang] results in increased expression of EFNA4 mRNA (PMID 27392435)
- [Cisplatin co-treated with jinfukang] results in increased expression of EFNB1 mRNA (PMID 27392435)
- [Cisplatin co-treated with jinfukang] results in decreased expression of EFNB2 mRNA (PMID 27392435)
- 4-(5-benzo(1,3)dioxol-5-yl-4-pyridin-2-yl-1H-imidazol-2-yl)benzamide inhibits the reaction [EGF promotes the reaction [TGFB1 results in decreased susceptibility to Cisplatin]] (PMID 21613822)
- [Cisplatin results in decreased susceptibility to Cisplatin] which results in increased expression of EGF mRNA (PMID 30871063)
- EGF promotes the reaction [TGFB1 results in decreased susceptibility to Cisplatin] (PMID 21613822)
- Erlotinib Hydrochloride inhibits the reaction [EGF promotes the reaction [TGFB1 results in decreased susceptibility to Cisplatin]] (PMID 21613822)
- pyrazolanthrone inhibits the reaction [EGF promotes the reaction [TGFB1 results in decreased susceptibility to Cisplatin]] (PMID 21613822)
- U 0126 inhibits the reaction [EGF promotes the reaction [TGFB1 results in decreased susceptibility to Cisplatin]] (PMID 21613822)
- EGFL6 mRNA results in decreased susceptibility to Cisplatin (PMID 25199881)
- [Cisplatin co-treated with Fluorouracil] results in decreased expression of EGFR mRNA (PMID 15737843)
- [Cisplatin co-treated with Quercetin] results in increased expression of EGFR mRNA (PMID 27514524)
- Cisplatin promotes the reaction [HER3 protein binds to EGFR protein] (PMID 20726858)
- Cisplatin results in increased phosphorylation of and results in increased uptake of EGFR protein (PMID 21431282)
- EGFR gene mutant form results in increased susceptibility to [Gemcitabine co-treated with Cisplatin co-treated with Erlotinib Hydrochloride] (PMID 21541241)
- EGFR mRNA results in decreased susceptibility to Cisplatin (PMID 18337622)
- EGFR protein affects the susceptibility to Cisplatin (PMID 21431282)
- EGFR protein results in increased susceptibility to Cisplatin (PMID 21324906)
- EGFR results in decreased susceptibility to Cisplatin (PMID 21849418, 21909139)
- EGFR results in increased susceptibility to [Cisplatin co-treated with Docetaxel co-treated with Fluorouracil] (PMID 21947696)
- [ITGB1 protein results in increased activity of EGFR protein] which results in decreased susceptibility to Cisplatin (PMID 21478906)
- LRIG1 protein inhibits the reaction [Cisplatin results in increased phosphorylation of and affects the localization of EGFR protein] (PMID 21431282)
- [TNFSF10 protein co-treated with Cisplatin] results in decreased expression of EGFR protein (PMID 21252285)
- Cisplatin promotes the reaction [jinfukang results in increased expression of EGLN3 mRNA] (PMID 27392435)
- jinfukang promotes the reaction [Cisplatin results in increased expression of EGLN3 mRNA] (PMID 27392435)
- [Cisplatin co-treated with jinfukang] results in decreased expression of EGR1 mRNA (PMID 27392435)
- EGR1 protein results in increased susceptibility to Cisplatin (PMID 21271225)
- [Cisplatin co-treated with jinfukang] results in increased expression of EGR2 mRNA (PMID 27392435)
- [Cisplatin co-treated with jinfukang] results in increased expression of EHBP1L1 mRNA (PMID 27392435)
- [Cisplatin co-treated with jinfukang] results in increased expression of EHD3 mRNA (PMID 27392435)
- [Cisplatin co-treated with jinfukang] results in increased expression of EHF mRNA (PMID 27392435)
- [Cisplatin co-treated with jinfukang] results in increased expression of EHHADH mRNA (PMID 27392435)
- [Cisplatin co-treated with jinfukang] results in increased expression of EHMT2 mRNA (PMID 27392435)
- [Cisplatin co-treated with jinfukang] results in increased expression of EI24 mRNA (PMID 27392435)
- [Cisplatin co-treated with jinfukang] results in decreased expression of EID2 mRNA (PMID 27392435)
- [Cisplatin co-treated with jinfukang] results in increased expression of EID2B mRNA (PMID 27392435)
- [Cisplatin co-treated with jinfukang] results in decreased expression of EIF1 mRNA (PMID 27392435)
- Cisplatin affects the reaction [Piroxicam results in decreased expression of EIF1AX mRNA] (PMID 21858171)
- [Cisplatin results in decreased susceptibility to Cisplatin] which results in increased expression of EIF2A mRNA (PMID 30871063)
- 4-phenylbutyric acid inhibits the reaction [Cisplatin results in increased phosphorylation of EIF2AK3 protein] (PMID 34533242)
- [Cisplatin results in decreased susceptibility to Cisplatin] which results in increased expression of EIF2AK3 mRNA (PMID 30871063)
- rosamultin inhibits the reaction [Cisplatin results in increased phosphorylation of EIF2AK3 protein] (PMID 34533242)
- [Cisplatin co-treated with jinfukang] results in increased expression of EIF2D mRNA (PMID 27392435)
- 4-phenylbutyric acid inhibits the reaction [Cisplatin results in increased phosphorylation of EIF2S1 protein] (PMID 34533242)
- 8-dibenzothiophen-4-yl-2-morpholin-4-yl-chromen-4-one inhibits the reaction [Cisplatin results in increased phosphorylation of EIF2S1 protein] (PMID 26338418)
- rosamultin inhibits the reaction [Cisplatin results in increased phosphorylation of EIF2S1 protein] (PMID 34533242)
- EIF3A results in increased susceptibility to Cisplatin (PMID 21610145, 21625209)
- [Cisplatin co-treated with jinfukang] results in decreased expression of EIF3J mRNA (PMID 27392435)
- [Cisplatin co-treated with jinfukang] results in increased expression of EIF3J-DT mRNA (PMID 27392435)
- [Cisplatin co-treated with jinfukang] results in decreased expression of EIF4A1 mRNA (PMID 27392435)
- [Piroxicam co-treated with Cisplatin] results in decreased expression of EIF4B mRNA (PMID 21858171)
- CGP 57380 inhibits the reaction [Cisplatin results in increased phosphorylation of EIF4E protein] (PMID 25923732)
- Cisplatin affects the reaction [Piroxicam results in decreased expression of EIF4E mRNA] (PMID 21858171)
- [Cisplatin co-treated with jinfukang] results in decreased expression of EIF4E mRNA (PMID 27392435)
- Cisplatin promotes the reaction [temsirolimus inhibits the reaction [MTOR protein results in increased phosphorylation of EIF4EBP1 protein]] (PMID 21358348)
- [Sirolimus co-treated with Cisplatin] results in decreased phosphorylation of EIF4EBP1 protein (PMID 19853261)
- Sirolimus promotes the reaction [Cisplatin results in decreased phosphorylation of EIF4EBP1 protein] (PMID 18058806)
- Cisplatin promotes the reaction [jinfukang results in decreased expression of EIF5A mRNA] (PMID 27392435)
- jinfukang promotes the reaction [Cisplatin results in decreased expression of EIF5A mRNA] (PMID 27392435)
- [Cisplatin co-treated with jinfukang] results in decreased expression of EIF5A2 mRNA (PMID 27392435)
- Cisplatin affects the reaction [Piroxicam results in decreased expression of EIF5B mRNA] (PMID 21858171)
- [Cisplatin co-treated with jinfukang] results in increased expression of ELAC1 mRNA (PMID 27392435)
- [Cisplatin co-treated with jinfukang] results in increased expression of ELAPOR1 mRNA (PMID 27392435)
- [Cisplatin co-treated with jinfukang] results in decreased expression of ELF1 mRNA (PMID 27392435)
- [Cisplatin co-treated with jinfukang] results in increased expression of ELF3 mRNA (PMID 27392435)
- [Cisplatin co-treated with jinfukang] results in decreased expression of ELK1 mRNA (PMID 27392435)
- [Cisplatin co-treated with jinfukang] results in increased expression of ELL3 mRNA (PMID 27392435)
- [Cisplatin co-treated with jinfukang] results in increased expression of ELMO2 mRNA (PMID 27392435)
- [Cisplatin co-treated with jinfukang] results in increased expression of ELOVL3 mRNA (PMID 27392435)
- [Cisplatin co-treated with jinfukang] results in decreased expression of ELP4 mRNA (PMID 27392435)
- [Cisplatin co-treated with jinfukang] results in decreased expression of EMC9 mRNA (PMID 27392435)
- [Cisplatin co-treated with jinfukang] results in increased expression of EMILIN3 mRNA (PMID 27392435)
- [Cisplatin co-treated with jinfukang] results in decreased expression of EML1 mRNA (PMID 27392435)
- [Cisplatin co-treated with jinfukang] results in increased expression of EML2 mRNA (PMID 27392435)
- [Cisplatin co-treated with jinfukang] results in increased expression of EML2-AS1 mRNA (PMID 27392435)
- [Cisplatin co-treated with jinfukang] results in decreased expression of EML5 mRNA (PMID 27392435)
- EMP3 protein affects the susceptibility to Cisplatin (PMID 16217747)
- [Cisplatin co-treated with jinfukang] results in increased expression of EMX1 mRNA (PMID 27392435)
- EMX2 protein results in increased susceptibility to Cisplatin (PMID 20697358)
- [Cisplatin co-treated with jinfukang] results in decreased expression of ENAH mRNA (PMID 27392435)
- [Cisplatin co-treated with jinfukang] results in increased expression of ENDOD1 mRNA (PMID 27392435)
- [Quercetin co-treated with Cisplatin] results in increased expression of ENDOG mRNA (PMID 24999622)
- [Cisplatin co-treated with jinfukang] results in increased expression of ENGASE mRNA (PMID 27392435)
- Cisplatin results in increased expression of and results in increased secretion of ENO1 protein (PMID 26259607)
- [Cisplatin co-treated with jinfukang] results in decreased expression of ENO1-AS1 mRNA (PMID 27392435)
- [Cisplatin co-treated with jinfukang] results in decreased expression of ENO3 mRNA (PMID 27392435)
- [Cisplatin co-treated with jinfukang] results in decreased expression of ENO4 mRNA (PMID 27392435)
- ENPP2 protein affects the susceptibility to Cisplatin (PMID 16217747)
- [Cisplatin co-treated with jinfukang] results in increased expression of ENPP4 mRNA (PMID 27392435)
- [Cisplatin co-treated with jinfukang] results in increased expression of ENTPD1 mRNA (PMID 27392435)
- [Cisplatin co-treated with jinfukang] results in increased expression of ENTPD2 mRNA (PMID 27392435)
- [Cisplatin co-treated with jinfukang] results in increased expression of ENTPD5 mRNA (PMID 27392435)
- [Cisplatin co-treated with jinfukang] results in decreased expression of ENTPD7 mRNA (PMID 27392435)
- [Cisplatin co-treated with jinfukang] results in increased expression of ENTREP3 mRNA (PMID 27392435)
- [Cisplatin co-treated with jinfukang] results in decreased expression of EP300 mRNA (PMID 27392435)
- [Cisplatin co-treated with jinfukang] results in increased expression of EPB41L1 mRNA (PMID 27392435)
- [Cisplatin co-treated with jinfukang] results in decreased expression of EPB41L2 mRNA (PMID 27392435)
- Cisplatin inhibits the reaction [Piroxicam results in decreased expression of EPB41L2 mRNA] (PMID 21858171)
- [Vinorelbine co-treated with Cisplatin] results in increased expression of EPCAM protein (PMID 12695858)
- [Cisplatin co-treated with jinfukang] results in decreased expression of EPHA5 mRNA (PMID 27392435)
- [Cisplatin co-treated with jinfukang] results in decreased expression of EPHB2 mRNA (PMID 27392435)
- [Cisplatin co-treated with jinfukang] results in increased expression of EPHB3 mRNA (PMID 27392435)
- [Cisplatin co-treated with jinfukang] results in increased expression of EPHB4 mRNA (PMID 27392435)
- [Cisplatin co-treated with jinfukang] results in increased expression of EPHX1 mRNA (PMID 27392435)
- [Cisplatin co-treated with jinfukang] results in increased expression of EPHX2 mRNA (PMID 27392435)
- [Cisplatin co-treated with jinfukang] results in increased expression of EPN3 mRNA (PMID 27392435)
- Cisplatin inhibits the reaction [cobaltous chloride results in increased expression of EPO mRNA] (PMID 11090055)
- Cisplatin inhibits the reaction [cobaltous chloride results in increased expression of EPO protein] (PMID 11090055)
- Cisplatin inhibits the reaction [Oxygen deficiency results in increased expression of EPO mRNA] (PMID 11090055)
- Cisplatin inhibits the reaction [Oxygen deficiency results in increased expression of EPO protein] (PMID 11090055)
- EPO protein inhibits the reaction [Cisplatin results in decreased abundance of Glutathione] (PMID 22013135)
- EPO protein results in decreased susceptibility to Cisplatin (PMID 23077460)
- EPO protein results in increased susceptibility to Cisplatin (PMID 23077460)
- [Cisplatin co-treated with jinfukang] results in decreased expression of EPOP mRNA (PMID 27392435)
- [Cisplatin co-treated with jinfukang] results in increased expression of EPOR mRNA (PMID 27392435)
- [Cisplatin co-treated with jinfukang] results in increased expression of EPS8L2 mRNA (PMID 27392435)
- [Cisplatin co-treated with jinfukang] results in increased expression of EPS8L3 mRNA (PMID 27392435)
- [Cisplatin co-treated with jinfukang] results in increased expression of ERAP1 mRNA (PMID 27392435)
- [Cisplatin co-treated with jinfukang] results in increased expression of ERAP2 mRNA (PMID 27392435)
- 2-(4-morpholinyl)-8-phenyl-4H-1-benzopyran-4-one inhibits the reaction [ERBB2 results in decreased susceptibility to Cisplatin] (PMID 21712253)
- 3-(4-methylphenylsulfonyl)-2-propenenitrile inhibits the reaction [ERBB2 results in decreased susceptibility to Cisplatin] (PMID 21712253)
- [Cisplatin co-treated with Fluorouracil] results in decreased expression of ERBB2 mRNA (PMID 15737843)
- [Cisplatin results in decreased susceptibility to Cisplatin] which results in increased expression of ERBB2 mRNA (PMID 30871063)
- ERBB2 mRNA results in decreased susceptibility to Cisplatin (PMID 18337622)
- ERBB2 protein affects the susceptibility to Cisplatin (PMID 10327070)
- ERBB2 results in decreased susceptibility to Cisplatin (PMID 21712253)
- [Cisplatin co-treated with Fluorouracil] results in decreased expression of ERCC1 mRNA (PMID 15737843)
- [Cisplatin results in decreased susceptibility to Cisplatin] which results in increased expression of ERCC1 mRNA (PMID 30871063)
- [Curcumin results in decreased expression of ERCC1 protein] which results in increased susceptibility to Cisplatin (PMID 21493726)
- ERCC1 gene polymorphism affects the susceptibility to [Cisplatin co-treated with S 1 (combination)] (PMID 21364592)
- ERCC1 gene polymorphism affects the susceptibility to [Gefitinib co-treated with Cisplatin] (PMID 21264830)
- ERCC1 gene SNP results in increased susceptibility to [Cisplatin co-treated with Fluorouracil] (PMID 21286668)
- ERCC1 mRNA affects the susceptibility to [Cisplatin co-treated with Fluorouracil] (PMID 15173087)
- ERCC1 mutant form inhibits the reaction [RRM2 mutant form promotes the reaction [TP53 mutant form promotes the reaction [Cisplatin results in increased phosphorylation of H2AX protein]]] (PMID 21875941)
- ERCC1 mutant form inhibits the reaction [TP53 mutant form promotes the reaction [Cisplatin results in increased phosphorylation of H2AX protein]] (PMID 21875941)
- ERCC1 mutant form promotes the reaction [RRM2 mutant form promotes the reaction [TP53 mutant form results in increased susceptibility to Cisplatin]] (PMID 21875941)
